# UBE2H
Organism: Homo sapiens
Identifier: P62256
Protein name: Ubiquitin-conjugating enzyme E2 H

Regulation collected from pathway and interaction resources:
1. RPS27A+UBA1 complex activates UBE2H [SIGNOR; PMID 34199813]
2. RPS27A+UBA6 complex activates UBE2H [SIGNOR; PMID 34199813]
3. UBA1+UBA52 complex activates UBE2H [SIGNOR; PMID 34199813]
4. UBA1+UBB complex activates UBE2H [SIGNOR; PMID 34199813]
5. UBA1+UBC complex activates UBE2H [SIGNOR; PMID 34199813]
6. UBA52+UBA6 complex activates UBE2H [SIGNOR; PMID 34199813]
7. UBA6+UBB complex activates UBE2H [SIGNOR; PMID 34199813]
8. UBA6+UBC complex activates UBE2H [SIGNOR; PMID 34199813]
9. AR (Androgen receptor) regulates transcription of UBE2H [HTRIdb; PMID 20610535]
10. FOXP3 (Forkhead box protein P3) regulates transcription of UBE2H [HTRIdb; PMID 20554955]
11. TAL1 (T-cell acute lymphocytic leukemia protein 1) induces transcription of UBE2H [DoRothEA-A, ENCODE-proximal, ExTRI, HTRI, HTRIdb, PAZAR, ReMap, SIGNOR, DoRothEA confidence A; PMID 20028976]
12. Binding partners, no direction known: H2AC18 [HPRD, SPIKE; PMID 8543049, 16189514]; MARCHF8 [BioGRID, HINT; PMID 14722266, 30759391]; RAG1 [BioGRID, HINT; PMID 21256161, 19118899]

Intercellular roles and location: intracellular